a (3S)-3-hydroxy-4-[(4R,6S)-4-hydroxy-6-({2-[(2R,5R,6R)-2-hydroxy-5,6-dimethyl-4-methylideneoxan-2-yl]acetamido}methyl)-3,3-dimethyloxan-2-yl]butanoyl-[PedF polyketide synthase] (cpd48870) in ModelSEED biochemistry

formula C36H61N4O15PR2S, charge 0; SMILES *[NH2+][C@@H](COP(=O)([O-])OCC(C)(C)[C@@H](O)C(=O)NCCC(=O)NCCSC(=O)C[C@@H](O)CC1O[C@H](CNC(=O)C[C@@]2(O)CC(=C)[C@@H](C)[C@@H](C)O2)C[C@@H](O)C1(C)C)C(*)=O

MetaCyc PedF-intermediate-3

Formed in:
- NADPH + 2 H+ + a malonyl-[PedD acyl-carrier protein] + a (2E,5R,7S)-5,7-dihydroxy-8-{2-[(2R,5R,6R)-2-hydroxy-5,6-dimethyl-4-methylideneoxan-2-yl]acetamido}-4,4-dimethyloct-2-enoyl-[PedF polyketide synthase] <=> NADP + CO2 + a holo [PedD acyl-carrier protein] + a (3S)-3-hydroxy-4-[(4R,6S)-4-hydroxy-6-({2-[(2R,5R,6R)-2-hydroxy-5,6-dimethyl-4-methylideneoxan-2-yl]acetamido}methyl)-3,3-dimethyloxan-2-yl]butanoyl-[PedF polyketide synthase] (rxn57877)
- ATP + 4 NADPH + 2 S-Adenosyl-L-methionine + Glycine + 5 H+ + 4 a malonyl-[PedD acyl-carrier protein] + a holo [PedF polyketide synthase] + a 2-[(2R,5R,6R)-2-hydroxy-5,6-dimethyl-4-methylideneoxan-2-yl]acetyl-[PedI polyketide synthase] <=> H2O + 4 NADP + 4 CO2 + PPi + AMP + 2 S-Adenosyl-homocysteine + 4 a holo [PedD acyl-carrier protein] + a (3S)-3-hydroxy-4-[(4R,6S)-4-hydroxy-6-({2-[(2R,5R,6R)-2-hydroxy-5,6-dimethyl-4-methylideneoxan-2-yl]acetamido}methyl)-3,3-dimethyloxan-2-yl]butanoyl-[PedF polyketide synthase] + a holo [PedI polyketide synthase] (rxn58336)
Consumed in:
- NADPH + O2 + H+ + a (3S)-3-hydroxy-4-[(4R,6S)-4-hydroxy-6-({2-[(2R,5R,6R)-2-hydroxy-5,6-dimethyl-4-methylideneoxan-2-yl]acetamido}methyl)-3,3-dimethyloxan-2-yl]butanoyl-[PedF polyketide synthase] <=> NADP + CO2 + pederin precursor + a holo [PedF polyketide synthase] (rxn58154)